Organism: Klebsiella pneumoniae

Member: Coenzyme PQQ synthesis protein A, gene pqqA, UniProt P27503
  Function: Required for coenzyme pyrroloquinoline quinone (PQQ) biosynthesis. PQQ is probably formed by cross-linking a specific glutamate to a specific tyrosine residue and excising these residues from the peptide.
Member: Coenzyme PQQ synthesis protein B, gene pqqB, UniProt P27504
  Function: May be involved in the transport of PQQ or its precursor to the periplasm.
Member: Pyrroloquinoline-quinone synthase, gene pqqC, UniProt P27505, EC 1.3.3.11
  6-(2-amino-2-carboxyethyl)-7,8-dioxo-1,2,3,4,7,8-hexahydroquinoline-2,4-dicarboxylate + 3 O2 = pyrroloquinoline quinone + 2 H2O2 + 2 H2O + H(+) [RHEA:10692]
  Function: Ring cyclization and eight-electron oxidation of 3a-(2-amino-2-carboxyethyl)-4,5-dioxo-4,5,6,7,8,9-hexahydroquinoline-7,9-dicarboxylic-acid to PQQ.
Member: PqqA binding protein, gene pqqD, UniProt P27506
  Function: Functions as a PqqA binding protein and presents PqqA to PqqE, in the pyrroloquinoline quinone (PQQ) biosynthetic pathway.
  Evidence for the pathway: by sequence model
Member: PqqA peptide cyclase, gene pqqE, UniProt P27507, EC 1.21.98.4
  [PQQ precursor protein] + S-adenosyl-L-methionine = E-Y cross-linked-[PQQ precursor protein] + 5'-deoxyadenosine + L-methionine + H(+) [RHEA:56836]
  Cofactors: [4Fe-4S] cluster
  Function: Catalyzes the cross-linking of a glutamate residue and a tyrosine residue in the PqqA protein as part of the biosynthesis of pyrroloquinoline quinone (PQQ).
Member: Coenzyme PQQ synthesis protein F, gene pqqF, UniProt P27508, EC 3.4.24.-
  Cofactors: Zn(2+)
  Function: Required for coenzyme pyrroloquinoline quinone (PQQ) biosynthesis. It is thought that this protein is a protease that cleaves peptides bond in a small peptide (gene pqqA), providing the glutamate and tyrosine residues which are necessary for the synthesis of PQQ.

Pathway: pyrroloquinoline quinone biosynthesis (cofactor biosynthesis) in Klebsiella pneumoniae.
